GNB5-GPR179-RGS11 complex
Homo sapiens, CORUM

Experiments revealed that RGS7 and RGS11 colocalize with GPR179 at the dendritic tips of the ON bipolar cells.

Functions: plasma membrane; G protein-coupled receptor signaling pathway; visual perception; dark adaptation
Cell line: HEK293T/17 cells
Purification: anti tag coimmunoprecipitation
Reference: PMID 22689652

Subunits (3):
- GNB5 (G protein subunit beta 5): Guanine nucleotide-binding protein subunit beta-5
- GPR179 (G protein-coupled receptor 179): Probable G-protein coupled receptor 179
- RGS11 (regulator of G protein signaling 11): Regulator of G-protein signaling 11
